A human disease entry

Genes:
- TBX2 (T-box transcription factor 2)

The disease described above: Vertebral anomalies and variable endocrine and T-cell dysfunction
KEGG disease H02753
Category: Congenital malformation

Vertebral anomalies and variable endocrine and T-cell dysfunction (VETD) is a new multisystem malformation disorder caused by mutations in TBX2. Common clinical manifestations include congenital cardiac defects, skeletal abnormalities, facial dysmorphia, variable developmental delay and endocrine system disorders. TBX2 encodes a T-box transcriptional regulator. T-box family proteins are involved in all stages of embryonic development.

Classification:
- Human diseases in ICD-11 classification > 20 Developmental anomalies > Multiple developmental anomalies or syndromes > LD2F  Syndromes with multiple structural anomalies, without predominant body system involvement

Cross-references:
- ICD-11: LD2F.Y
- OMIM: 618223

References:
- Liu N et al. Functional variants in TBX2 are associated with a syndromic cardiovascular and skeletal developmental disorder. Hum Mol Genet 27:2454-2465 (2018) doi:10.1093/hmg/ddy146
